Compliant_Element_0 (Physiome JSim model)

MODEL NUMBER: 0067 MODEL NAME: Compliant_Element SHORT DESCRIPTION: The model simulates current flow through a capacitor C and is the electrical analog of fluid flowing into or out of a compliant vessel with no outlet. END OF MML CODE FIGURE:
Vi o-------- | | | ----- C ----- | | | | o-------- | ----- --- -
DETAILED DESCRIPTION: This model is the electrical analog of fluid flowing into or out of a compliant vessel with no outlet. The current, IC, flowing into or out of the capacitor is given by the change in the input voltage with respect to time, dVi/dt , multiplied by the capacitance, C. When the voltage is not changing, the current is zero and the capacitor is fully charged. The fluid analogs for voltage (volts), current (coulombs/sec) and capacitance (farads) are pressure (mmHg), flowrate ( mL/sec) and compliance (mL/mmHg). Note in the fluid analog that change in pressure is equivalent to the change in volume divided by the compliance, C.
SHORTCOMINGS/GENERAL COMMENTS: - Specific inadequacies or next level steps
KEY WORDS: compliant, vessel, fluid, flow, element, no outlet, RC circuit
REFERENCES: Nilsson JW and Riedel SA: Electric Circuits. Upper Saddle River, New Jersey, Prentice Hall, 2001, 1018 pp.
REVISION HISTORY: Original Author : JBB Date: 06/12/08 Revised by: Micah Nicholson Date: 4/2/2009 Revision: 1) Update format Revised by : BEJ Date: 21/Apr/10 Revision: 1) Correct format


Rules and equations
- V_i = 1 * sin(time * f * 6.28319 + phase)

Parameters
C = 0.159155 farad; f = 2 hertz; phase = 0; I_C A